Reaction: NADH (MNXM10) + H(+) (MNXM1) + L-dopa (MNXM279) = 3-(3,4-dihydroxyphenyl)propanoate (MNXM3476) + NH4(+) (MNXM729302) + NAD(+) (MNXM8)
Mass and charge balanced.
Compounds:
- NADH (MNXM10; chebi:57945), C21H27N7O14P2, charge -2, SMILES NC(=O)C1=CN([C@@H]2O[C@H](COP(=O)([O-])OP(=O)([O-])OC[C@H]3O[C@@H](N4C=NC5=C4N=CN=C5N)[C@H](O)[C@@H]3O)[C@@H](O)[C@H]2O)C=CC1
- H(+) (MNXM1; mnx:PROTON), H, charge 1, SMILES [H+]
- L-dopa (MNXM279; chebi:57504), C9H11NO4, charge 0, SMILES [NH3+][C@@H](CC1=CC=C(O)C(O)=C1)C(=O)[O-]
- 3-(3,4-dihydroxyphenyl)propanoate (MNXM3476; chebi:58744), C9H9O4, charge -1, SMILES O=C([O-])CCC1=CC=C(O)C(O)=C1
- NH4(+) (MNXM729302; chebi:28938), H4N, charge 1, SMILES [H][N+]([H])([H])[H]
- NAD(+) (MNXM8; chebi:57540), C21H26N7O14P2, charge -1, SMILES NC(=O)C1=CC=C[N+]([C@@H]2O[C@H](COP(=O)([O-])OP(=O)([O-])OC[C@H]3O[C@@H](N4C=NC5=C4N=CN=C5N)[C@H](O)[C@@H]3O)[C@@H](O)[C@H]2O)=C1

The same reaction in each source database:
- KEGG: 3,4-Dihydroxy-L-phenylalanine + NADH + H+ <=> 3,4-Dihydroxyphenylpropanoate + NAD+ + Ammonia
- MetaCyc: L-dopa + NADH + H+ = hydrocaffeate + NAD+ + ammonium
- Rhea: L-dopa + NADH + H(+) = 3-(3,4-dihydroxyphenyl)propanoate + NH4(+) + NAD(+)
- ModelSEED: NADH + H+ + L-Dopa = NAD + NH3 + Dihydrocaffeic acid
- ModelSEED: NADH + H+ + L-Dopa = NAD + Dihydrocaffeic acid + NH4+

Names: 3,4-dihydroxy-L-phenylalanine ammonia-lyase (3,4-dihydroxyphenylpropanoate-forming); 3,4-dihydroxy-L-phenylalanine ammonia-lyase(3,4-dihydroxyphenylpropanoate-forming); R08846; 3,4-dihydroxyphenylalanine reductive deaminase
EC numbers: 4.3.1.22 (3,4-dihydroxyphenylalanine reductive deaminase)
Source identifiers: KEGG R08846, MetaCyc 4.3.1.22-RXN, Rhea 24760, ModelSEED rxn14069, ModelSEED rxn47009
MetaNetX MNXR112339
